NOV
Organism: Homo sapiens

Receptors in cell-cell communication lists:
1. NOTCH1 (Neurogenic locus notch homolog protein 1): listed by LRdb, NicheNet v1, Qiao 2014, Ramilowski 2015, Raredon 2019, iTALK; literature supported; NOTCH; PMID 15906253
2. PLXNA1 (Plexin-A1): listed by LRdb, Ramilowski 2015, iTALK; putative
3. ITGAV (Integrin alpha-V): listed by NicheNet v1, Qiao 2014; predicted
4. ITGA5 (Integrin alpha-5): listed by Qiao 2014
5. ITGB1 (Integrin beta-1): listed by Qiao 2014
6. ITGB3 (Integrin beta-3): listed by Qiao 2014